Relations of Homo sapiens KAT2B in PhosphoSitePlus, through Pathway Commons

KAT2B has its phosphorylation controlled by ATR [PMID 32966758].